Transcription factor: E2F1 (E2F transcription factor 1) (part 1 of 2)
Species: Homo sapiens
Database: OmniPath curated transcription factor targets

Targets, with the resources that list them (751):
- ABCA5: ENCODE-proximal
- ABCB1 (ATP binding cassette subfamily B member 1): CollecTRI, DoRothEA, ExTRI, NTNU.Curated, SIGNOR, TRRUST; PMID 23542036
- ABCB10: DoRothEA, ENCODE-proximal, RegNetwork, TRED
- ABHD17C: ENCODE-proximal
- ACACA: DoRothEA, ENCODE-proximal, PAZAR
- ACAP3: DoRothEA, ENCODE-proximal, HOCOMOCO, PAZAR, ReMap; PMID 21310950
- ACOT7: ARACNe-GTEx, DoRothEA, PAZAR; PMID 21310950
- ACVR2B: DoRothEA, ENCODE-proximal, PAZAR
- ADAM15: ENCODE-proximal
- ADGRV1: DoRothEA, ENCODE-proximal, PAZAR
- ADSS2 (adenylosuccinate synthase 2): ENCODE-proximal
- AFG3L2: DoRothEA, ENCODE-proximal, PAZAR
- AGAP1: ENCODE-proximal
- AGTRAP: DoRothEA, PAZAR; PMID 21310950
- AHDC1: DoRothEA, PAZAR; PMID 21310950
- AHI1 (Abelson helper integration site 1): DoRothEA, ENCODE-proximal, PAZAR
- AHI1-DT: ENCODE-proximal
- AHSA2P: ENCODE-proximal
- AIFM2 (AIF family member 2, ferroptosis suppressor): ENCODE-proximal
- AKR7A2: ENCODE-proximal
- ALDH4A1: ARACNe-GTEx, DoRothEA, PAZAR; PMID 21310950
- ALDOA: DoRothEA, ENCODE-proximal, ReMap
- ALG5 (ALG5 dolichyl-phosphate beta-glucosyltransferase): CollecTRI, DoRothEA, HTRI, HTRIdb; PMID 12629508
- ALYREF: ENCODE-proximal
- AMOTL2: ENCODE-proximal
- ANAPC11: ENCODE-proximal
- ANKH: DoRothEA, ENCODE-proximal, PAZAR
- ANKRD30BL: DoRothEA, ENCODE-proximal, PAZAR
- ANKRD36: DoRothEA, ENCODE-proximal, PAZAR
- AP1S2: ENCODE-proximal
- AP4B1: ENCODE-proximal
- APAF1: CollecTRI, DoRothEA, DoRothEA-A, ExTRI, HTRI, HTRIdb, NTNU.Curated, PAZAR, Pavlidis2021, RegNetwork, TFactS, TRED, TRRUST; PMID 11389439, 12149244, 12766778, 15972851, 17600109, 18056406, 18093951, 18524851 and 1 more
- APOH: ENCODE-distal
- APPBP2: ENCODE-proximal
- APRT: ENCODE-proximal
- AR: CollecTRI, DoRothEA, DoRothEA-A, ExTRI, FANTOM4, GEREDB, HTRI, HTRIdb, NTNU.Curated, TFactS, TRRUST; PMID 17178887, 21099103, 21099110, 21966451, 22508987
- ARF6: ENCODE-proximal
- ARHGEF28: ENCODE-proximal
- ARID1A: DoRothEA, PAZAR, ReMap; PMID 21310950
- ARPC5: ENCODE-proximal
- ARPP19: ENCODE-proximal
- ARRB2: ENCODE-proximal
- ARRDC2: ENCODE-proximal
- ASAP2: DoRothEA, ENCODE-proximal, PAZAR
- ASAP3: DoRothEA, PAZAR; PMID 21310950
- ASF1B: ARACNe-GTEx, CollecTRI, DoRothEA, DoRothEA-A, ENCODE-proximal, ExTRI, GEREDB, HTRI, HTRIdb, NTNU.Curated, TFactS, TRRUST; PMID 17328667
- ASPSCR1: ENCODE-distal
- ATAD2: CollecTRI, DoRothEA, ENCODE-proximal, ExTRI, NTNU.Curated, PAZAR, ReMap, TRRUST; PMID 22771493
- ATAD3A: ARACNe-GTEx, DoRothEA, PAZAR; PMID 21310950
- ATAD3B: DoRothEA, PAZAR; PMID 21310950
- ATF3: DoRothEA, ENCODE-proximal, PAZAR
- ATG16L2: DoRothEA, ENCODE-proximal, PAZAR, ReMap
- ATG5: CollecTRI, DoRothEA, TRRUST; PMID 18408756
- ATL3: ENCODE-proximal
- ATM: CollecTRI, DoRothEA, ExTRI, GEREDB, NTNU.Curated, Pavlidis2021, SIGNOR, TFactS, TRRUST; PMID 12527885, 22832221, 23993922
- ATP2A2: DoRothEA, ENCODE-proximal, PAZAR
- ATP5IF1: DoRothEA, PAZAR; PMID 21310950
- ATXN7: ENCODE-proximal
- AURKA: ARACNe-GTEx, CollecTRI, DoRothEA, TRRUST; PMID 20300951
- AURKB: ARACNe-GTEx, CollecTRI, DoRothEA, TRRUST; PMID 15033491
- AVPI1: DoRothEA, ENCODE-proximal, PAZAR
- B3GALT6 (beta-1,3-galactosyltransferase 6): ENCODE-proximal
- BBC3: CollecTRI, DoRothEA, ExTRI, NTNU.Curated, SIGNOR, TFactS, TRRUST; PMID 14684737, 17263886
- BBOF1: ENCODE-proximal
- BCAS2: ENCODE-proximal
- BCAS3: DoRothEA, ENCODE-proximal, PAZAR
- BCAS4: ENCODE-proximal
- BCL2: CollecTRI, DoRothEA, DoRothEA-A, ExTRI, HTRI, HTRIdb, NTNU.Curated, TFactS, TRRUST; PMID 11559537, 12679318, 17404573
- BCL2L11: CollecTRI, DoRothEA, ENCODE-proximal, ExTRI, NTNU.Curated, ReMap; PMID 16243973, 19893569, 23152504
- BEND3: ENCODE-proximal
- BEND6: ENCODE-proximal
- BFSP1: DoRothEA, ENCODE-proximal, PAZAR, ReMap
- BIRC5: ARACNe-GTEx, CollecTRI, DoRothEA, ExTRI, KEGG, KEGG-MEDICUS, NTNU.Curated, TFactS, TRRUST; PMID 15271987, 16601104, 17848598, 19102934, 19497660, 23449974
- BLM: ARACNe-GTEx, DoRothEA, ENCODE-proximal, HOCOMOCO, PAZAR
- BLOC1S5: DoRothEA, ENCODE-proximal, PAZAR
- BLTP3A: DoRothEA, ENCODE-proximal, PAZAR
- BMI1: CollecTRI, DoRothEA, ExTRI, NTNU.Curated, TFactS, TRRUST; PMID 16582100, 17360938, 23796898
- BMP4 (bone morphogenetic protein 4): CollecTRI, DoRothEA, DoRothEA-A, HTRI, HTRIdb, PAZAR; PMID 12629508
- BMP7: DoRothEA, ENCODE-proximal, PAZAR
- BMPR1A: ENCODE-proximal
- BOLA1: DoRothEA, ENCODE-proximal, ReMap
- BORA: CollecTRI, DoRothEA, HTRI, HTRIdb; PMID 15033491
- BRCA1: ARACNe-GTEx, CollecTRI, DoRothEA, DoRothEA-A, ENCODE-distal, ExTRI, FANTOM4, HOCOMOCO, HTRI, HTRIdb, NTNU.Curated, Pavlidis2021, TFactS, TRRUST; PMID 10660629, 17106239, 18660752, 19466541, 20068145, 23108140, 23285190
- BRD9: ENCODE-proximal
- BRI3BP: ENCODE-proximal
- BRIP1 (BRCA1 interacting DNA helicase 1): ENCODE-proximal
- BRME1 (break repair meiotic recombinase recruitment factor 1): ENCODE-proximal
- BTG3: ENCODE-proximal
- C1orf174: DoRothEA, JASPAR, PAZAR; PMID 21310950
- C3 (complement C3): ENCODE-distal
- CAD: ENCODE-proximal
- CADPS2: DoRothEA, ENCODE-proximal, PAZAR
- CALML6: DoRothEA, PAZAR; PMID 21310950
- CAMK2N2: ENCODE-proximal
- CAMKK2: DoRothEA, ENCODE-proximal, PAZAR
- CAMTA1: DoRothEA, PAZAR; PMID 21310950
- CAPZB: DoRothEA, PAZAR; PMID 21310950
- CASP7: CollecTRI, DoRothEA, IntAct, PAZAR, TRRUST; PMID 12766778
- CASZ1: DoRothEA, PAZAR; PMID 21310950
- CBX3: ENCODE-proximal
- CBX5 (chromobox 5): CollecTRI, DoRothEA, DoRothEA-A, ENCODE-proximal, HTRI, HTRIdb, PAZAR, ReMap, RegNetwork, TRED; PMID 12629508
- CC2D1A: ENCODE-proximal
- CCL3: CollecTRI, CytReg, DoRothEA, TRRUST; PMID 17707233
- CCN1: DoRothEA, ENCODE-proximal, RegNetwork, TRED
- CCNB1: ARACNe-GTEx, CollecTRI, DoRothEA, ExTRI, GEREDB, NTNU.Curated, TRRUST; PMID 11133765, 11577016, 22508987
- CCND1: CollecTRI, DoRothEA, ExTRI, GEREDB, NTNU.Curated, PAZAR, Pavlidis2021, ReMap, RegNetwork, TFactS, TRED, TRRUST; PMID 10504464, 10594784, 17998543, 19876926, 20220142, 20655656, 22768064, 23078099 and 5 more
- CCND3: CollecTRI, DoRothEA, ENCODE-proximal, ExTRI, NTNU.Curated, PAZAR, TFactS; PMID 12611887, 16300731
- CCNE1: ARACNe-GTEx, CollecTRI, DoRothEA, DoRothEA-A, ExTRI, GOA, KEGG, NTNU.Curated, PAZAR, RegNetwork, SIGNOR, TFactS, TRED, TRRUST; PMID 10504464, 1059478, 10594784, 11526499, 12565705, 14618416, 17471231, 19564413 and 12 more
- CCNE2: CollecTRI, DoRothEA, ENCODE-proximal, ExTRI, KEGG, NTNU.Curated, PAZAR, ReMap; PMID 15767783
- CCNO: DoRothEA, ENCODE-proximal, PAZAR
- CD2AP: CollecTRI, DoRothEA, ExTRI, NTNU.Curated, PAZAR, Pavlidis2021, SIGNOR, TRRUST; PMID 22880102
- CD58: ENCODE-proximal
- CD7: ENCODE-distal
- CD83: ENCODE-proximal
- CD93: ENCODE-distal
- CDAN1: CollecTRI, DoRothEA, ExTRI, NTNU.Curated, TFactS, TRRUST; PMID 19336738
- CDC25A: ARACNe-GTEx, CollecTRI, DoRothEA, GEREDB, JASPAR, KEGG, KEGG-MEDICUS, PAZAR, RegNetwork, SIGNOR, TFactS, TRED; PMID 11154267, 11799067, 19633359
- CDC6: ARACNe-GTEx, CollecTRI, DoRothEA, ExTRI, GEREDB, KEGG, KEGG-MEDICUS, NTNU.Curated, TFactS, TRRUST; PMID 11799067, 12411495, 18541154, 19633359
- CDCA4: ARACNe-GTEx, CollecTRI, DoRothEA, DoRothEA-A, ENCODE-proximal, GEREDB, HTRI, HTRIdb, TFactS; PMID 16984923
- CDCA7: ARACNe-GTEx, CollecTRI, DoRothEA, ExTRI, GEREDB, NTNU.Curated, TFactS, TRRUST; PMID 16580749
- CDCA7L: DoRothEA, ENCODE-proximal, PAZAR, ReMap
- CDK1: ARACNe-GTEx, CollecTRI, DoRothEA, DoRothEA-A, ENCODE-proximal, ExTRI, NTNU.Curated, PAZAR, RegNetwork, SIGNOR, TFactS, TRED, TRRUST; PMID 11799067, 12629169, 12760745, 14618416, 15510213, 17108174, 7623816, 8137237
- CDK11A: DoRothEA, PAZAR; PMID 21310950
- CDKN1A: CollecTRI, DoRothEA, ExTRI, GEREDB, NTNU.Curated, TFactS, TRRUST; PMID 10030670, 10702805, 15048076, 16923815, 17008321, 17167174, 9191053, 9748148
- CDKN1B: CollecTRI, ENCODE-proximal, ExTRI, NTNU.Curated, TFactS; PMID 15713665, 19077036, 21840777, 22955272, 23393547
- CDKN1C: CollecTRI, DoRothEA, ExTRI, NTNU.Curated, TFactS, TRRUST; PMID 17173074, 20106982
- CDKN2A: CollecTRI, DoRothEA, ExTRI, NTNU.Curated, PAZAR, Pavlidis2021, ReMap, RegNetwork, TFactS, TRED, TRRUST; PMID 10594030, 10914734, 11062467, 11314038, 11526499, 11705881, 11870517, 12695664 and 11 more
- CDKN2C: CollecTRI, DoRothEA, ENCODE-proximal, ExTRI, IntAct, NTNU.Curated, ReMap, RegNetwork, TFactS, TRED; PMID 12077144, 22504641
- CDT1: ARACNe-GTEx, CollecTRI, DoRothEA, ENCODE-proximal, GEREDB, TFactS; PMID 14990995
- CELA2A: DoRothEA, PAZAR; PMID 21310950
- CELA2B: DoRothEA, PAZAR; PMID 21310950
- CENPL: ENCODE-proximal
- CEP295: ENCODE-proximal
- CHAMP1: ENCODE-proximal
- CHCHD3: DoRothEA, ENCODE-proximal, PAZAR
- CHD5: DoRothEA, PAZAR; PMID 21310950
- CHD7: DoRothEA, ENCODE-proximal, PAZAR
- CHEK1: ARACNe-GTEx, CollecTRI, DoRothEA, ExTRI, NTNU.Curated, TFactS, TRRUST; PMID 14504477, 18660752
- CHEK2: CollecTRI, DoRothEA, TRRUST; PMID 15024084
- CHRNA5: DoRothEA, ENCODE-proximal, PAZAR
- CLCC1: DoRothEA, ENCODE-proximal, PAZAR
- CLCN6: DoRothEA, PAZAR; PMID 21310950
- CLIC4: DoRothEA, PAZAR; PMID 21310950
- CLK1: ENCODE-proximal
- CLMB: DoRothEA, ENCODE-proximal, PAZAR
- CLN6: ARACNe-GTEx, DoRothEA, ENCODE-proximal, PAZAR
- CLSTN1: DoRothEA, PAZAR; PMID 21310950
- CNR2: DoRothEA, PAZAR; PMID 21310950
- COX5A: ENCODE-proximal
- CPLANE2: DoRothEA, PAZAR; PMID 21310950
- CREB3L4: ENCODE-proximal
- CREBBP: CollecTRI, DoRothEA, TRRUST; PMID 9238849
- CROCC: DoRothEA, PAZAR; PMID 21310950
- CRTAP: ENCODE-proximal
- CRYBG2: DoRothEA, HOCOMOCO, PAZAR; PMID 21310950
- CSRP1: ENCODE-proximal
- CSTF1: DoRothEA, ENCODE-proximal, PAZAR
- CT62: ENCODE-proximal
- CTDSPL2: DoRothEA, ENCODE-proximal, RegNetwork, TRED
- CTNNBIP1: CollecTRI, DoRothEA, DoRothEA-A, PAZAR, TFactS, TRRUST; PMID 21310950, 21532622
- CTSV: CollecTRI, DoRothEA, ExTRI, NTNU.Curated, PAZAR, TRRUST; PMID 23542171
- CUX1: CollecTRI, DoRothEA, PAZAR, TRRUST; PMID 18347061
- CXADR: ENCODE-proximal
- CYP27B1: CollecTRI, DoRothEA, HTRI, HTRIdb; PMID 12629508
- DAG1 (dystroglycan 1): ENCODE-proximal
- DANCR: ENCODE-proximal
- DAPK2: CollecTRI, DoRothEA, ExTRI, NTNU.Curated, TFactS, TRRUST; PMID 18521079
- DARS2: ENCODE-proximal
- DBF4: CollecTRI, DoRothEA, DoRothEA-A, ENCODE-proximal, ExTRI, HTRI, HTRIdb, NTNU.Curated, RegNetwork, TFactS, TRED, TRRUST; PMID 12015319, 18503552
- DCC: CollecTRI, DoRothEA, DoRothEA-A, HTRI, HTRIdb, PAZAR; PMID 12629508
- DCK: ENCODE-proximal
- DCLRE1B (DNA cross-link repair 1B): ENCODE-proximal
- DDIT3: CollecTRI, DoRothEA, ExTRI, NTNU.Curated, TRRUST; PMID 20971808
- DDOST: DoRothEA, PAZAR; PMID 21310950
- DEK: DoRothEA, ENCODE-proximal, PAZAR
- DGCR8: ENCODE-proximal
- DGKI: CollecTRI, DoRothEA, DoRothEA-A, HTRI, HTRIdb, PAZAR; PMID 12629508
- DGKZ: ENCODE-proximal
- DHFR: ARACNe-GTEx, CollecTRI, DoRothEA, ExTRI, NTNU.Curated, SIGNOR, TFactS, TRRUST; PMID 10336493, 10597240, 12565705, 14618416, 15481443, 20580656, 7494286, 8441401 and 3 more
- DHRS13: ENCODE-proximal
- DHX9: ENCODE-proximal
- DIP2A: ENCODE-proximal
- DIPK2A: DoRothEA, ENCODE-proximal, PAZAR
- DIRAS3: CollecTRI, DoRothEA, DoRothEA-A, ExTRI, HTRI, HTRIdb, NTNU.Curated, TFactS, TRRUST; PMID 16158053, 16638845, 16757345, 17230502
- DIS3L: ENCODE-proximal
- DISP3: DoRothEA, PAZAR; PMID 21310950
- DLK1: CollecTRI, ExTRI, GEREDB, NTNU.Curated, SIGNOR, TFactS; PMID 19874716
- DNAJC11: ARACNe-GTEx, DoRothEA, PAZAR; PMID 21310950
- DNAJC8: DoRothEA, PAZAR; PMID 21310950
- DNAJC9: ENCODE-proximal
- DNMBP: ENCODE-proximal
- DNMT1: ARACNe-GTEx, CollecTRI, DoRothEA, PAZAR, Pavlidis2021, TFactS, TRRUST; PMID 15867357, 17575144, 24502362
- DOCK5: DoRothEA, ENCODE-proximal, PAZAR
- DOK1: CollecTRI, DoRothEA, ExTRI, NTNU.Curated, TRRUST; PMID 23028047
- DONSON: ENCODE-proximal
- DPYSL2: DoRothEA, ENCODE-proximal, PAZAR
- DRAM1: CollecTRI, DoRothEA, GEREDB, TFactS, TRRUST; PMID 18408756
- DROSHA: CollecTRI, DoRothEA, ExTRI, NTNU.Curated, TRRUST; PMID 24909689
- DSCC1: CollecTRI, ENCODE-proximal, ExTRI, NTNU.Curated; PMID 24465681
- DTL: ARACNe-GTEx, CollecTRI, DoRothEA, ENCODE-proximal, ExTRI, NTNU.Curated, TFactS; PMID 18213392
- DUSP1: CollecTRI, DoRothEA, ENCODE-proximal, ExTRI, JASPAR, NTNU.Curated, TFactS, TRRUST; PMID 17471234, 17638884
- DUSP2: ENCODE-proximal
- DYNC2I2: DoRothEA, ENCODE-proximal, PAZAR
- DYNLT2B: ENCODE-proximal
- E2F1: CollecTRI, DoRothEA, ExTRI, FANTOM4, HTRI, HTRIdb, IntAct, NTNU.Curated, PAZAR, RegNetwork, TFactS, TRED, TRRUST; PMID 10760093, 11570822, 12063292, 14576826, 14627987, 15073182, 16725311, 17570542 and 6 more
- E2F6: CollecTRI, DoRothEA, FANTOM4, PAZAR, TFactS, TRRUST; PMID 16107498
- E2F7: ENCODE-proximal
- EBI3: ENCODE-distal
- ECE1: DoRothEA, ENCODE-proximal, PAZAR; PMID 21310950
- ECT2: CollecTRI, DoRothEA, DoRothEA-A, ExTRI, HTRI, HTRIdb, NTNU.Curated, Pavlidis2021, TFactS, TRRUST; PMID 19015243, 21886810
- EIF2AK2 (eukaryotic translation initiation factor 2 alpha kinase 2): CollecTRI, ENCODE-proximal, ExTRI, NTNU.Curated; PMID 18535617
- ENTPD5: ENCODE-proximal
- EPB41: DoRothEA, PAZAR; PMID 21310950
- EPC1 (enhancer of polycomb 1): ENCODE-proximal
- EPHA2: DoRothEA, PAZAR; PMID 21310950
- EPHB2: DoRothEA, PAZAR; PMID 21310950
- EPM2AIP1: DoRothEA, ENCODE-proximal, JASPAR, PAZAR
- ERCC1: CollecTRI, DoRothEA, PAZAR, TRRUST; PMID 22159227
- ERCC5 (ERCC excision repair 5, endonuclease): CollecTRI, DoRothEA, ExTRI, NTNU.Curated, TRRUST; PMID 17893230
- ERG28: ENCODE-proximal
- ERRFI1: DoRothEA, PAZAR; PMID 21310950
- ETFB: ENCODE-distal
- ETV4: CollecTRI, DoRothEA, GEREDB, HOCOMOCO, PAZAR, TRRUST; PMID 18687701
- EVA1C: DoRothEA, ENCODE-proximal, PAZAR
- EYA2: CollecTRI, DoRothEA, DoRothEA-A, HTRI, HTRIdb, PAZAR; PMID 12629508
- EYA4: CollecTRI, DoRothEA, HTRI, HTRIdb; PMID 12629508
- EZH2: ARACNe-GTEx, CollecTRI, DoRothEA, ENCODE-proximal, GEREDB, HOCOMOCO, PAZAR; PMID 19893569
- FA2H: ENCODE-proximal
- FADS1: DoRothEA, ENCODE-proximal, ReMap
- FAF1: DoRothEA, ENCODE-proximal, PAZAR
- FAM111B (FAM111 trypsin like peptidase B): ENCODE-proximal
- FAM131C (family with sequence similarity 131 member C): DoRothEA, PAZAR; PMID 21310950
- FAM151B: DoRothEA, ENCODE-proximal, PAZAR
- FAM20B: ENCODE-proximal
- FAM217B: ENCODE-proximal
- FAM43B: DoRothEA, PAZAR; PMID 21310950
- FAM81A: DoRothEA, ENCODE-proximal, PAZAR, ReMap
- FANCA: ARACNe-GTEx, CollecTRI, DoRothEA, ENCODE-proximal, TRRUST; PMID 18438432
- FANCL: ENCODE-proximal
- FBXO4: ENCODE-proximal
- FBXO44: DoRothEA, PAZAR; PMID 21310950
- FBXO45: ENCODE-proximal
- FEN1: ARACNe-GTEx, DoRothEA, ENCODE-proximal, RegNetwork, TRED
- FGFR1: CollecTRI, DoRothEA, DoRothEA-A, ExTRI, HTRI, HTRIdb, NTNU.Curated, Pavlidis2021, TFactS, TRRUST; PMID 19303924
- FHAD1: DoRothEA, PAZAR; PMID 21310950
- FHIT: CollecTRI, DoRothEA, RegNetwork, TRED, TRRUST; PMID 15044096
- FLT1: CollecTRI, DoRothEA, PAZAR, TFactS, TRRUST; PMID 20516113
- FMN2: CollecTRI, DoRothEA, ExTRI, NTNU.Curated, TRRUST; PMID 23839046
- FMO5: ENCODE-distal
- FOSL2: DoRothEA, ENCODE-proximal, ReMap
- FOXM1: ARACNe-GTEx, CollecTRI, DoRothEA, ExTRI, KEGG, NTNU.Curated, TRRUST; PMID 21518729, 22802261
- FSHR (follicle stimulating hormone receptor): CollecTRI, DoRothEA, ExTRI, GEREDB, NTNU.Curated, TRRUST; PMID 11883315
- FUCA1: DoRothEA, PAZAR; PMID 21310950
- FUNDC2: ENCODE-proximal
- FZD1: CollecTRI, DoRothEA, ExTRI, NTNU.Curated, TRRUST; PMID 20051274, 23806799
- GABPB1: DoRothEA, ENCODE-proximal, PAZAR
- GABPB2: ENCODE-proximal
- GALE: ENCODE-proximal
- GALNT2: DoRothEA, ENCODE-proximal, RegNetwork, TRED
- GINS3: CollecTRI, DoRothEA, RegNetwork, TRED, TRRUST; PMID 17127213
- GLUD1 (glutamate dehydrogenase 1): DoRothEA, ENCODE-proximal, PAZAR
- GNB4 (G protein subunit beta 4): ENCODE-proximal
- GNPNAT1: ENCODE-proximal
- GOLPH3: ENCODE-proximal
- GORASP2: ENCODE-proximal
- GPN2: DoRothEA, PAZAR; PMID 21310950
- GPR132: ENCODE-distal
- GPR19: CollecTRI, DoRothEA, ENCODE-proximal, ExTRI, NTNU.Curated, PAZAR; PMID 22912338
- GRAP: CollecTRI, DoRothEA, HTRI, HTRIdb; PMID 12629508
- GSE1: DoRothEA, ENCODE-proximal, PAZAR, ReMap
- GSR: ENCODE-proximal
- GTF2H4: CollecTRI, DoRothEA, HTRI, HTRIdb; PMID 12629508
- GXYLT1: DoRothEA, ENCODE-proximal, PAZAR
- H2AC17: CollecTRI, DoRothEA, JASPAR, PAZAR, ReMap, TFactS; PMID 8628255, 7642525
- H2AZ2: DoRothEA, ENCODE-proximal, PAZAR
- H2BC11: CollecTRI, DoRothEA, HTRI, HTRIdb, JASPAR, PAZAR, ReMap; PMID 12629508
- H4C9: CollecTRI, DoRothEA, HTRI, HTRIdb, PAZAR, ReMap, RegNetwork, TRED; PMID 12629508
- H6PD: DoRothEA, PAZAR; PMID 21310950
- HACD3: ENCODE-proximal
- HAUS2: ENCODE-proximal
- HDGF: ARACNe-GTEx, DoRothEA, ENCODE-proximal, ReMap
- HEG1: ENCODE-proximal
- HES4: DoRothEA, ENCODE-proximal, PAZAR; PMID 21310950
- HGSNAT: DoRothEA, ENCODE-proximal, PAZAR
- HIC1: CollecTRI, DoRothEA, ExTRI, NTNU.Curated, SIGNOR, TFactS, TRRUST; PMID 19015639, 19491197
- HIPK3: DoRothEA, ENCODE-proximal, ReMap
- HMCES: ARACNe-GTEx, DoRothEA, ENCODE-proximal, PAZAR
- HMGA1: CollecTRI, DoRothEA, ExTRI, NTNU.Curated, Pavlidis2021, ReMap, TRRUST; PMID 22389255
- HMGCL: DoRothEA, PAZAR; PMID 21310950
- HMGN2: CollecTRI, DoRothEA, ExTRI, NTNU.Curated, PAZAR; PMID 24453336, 21310950
- HNRNPA3: ENCODE-proximal
- HNRNPAB: ENCODE-proximal
- HNRNPR: DoRothEA, PAZAR; PMID 21310950
- HNRNPU: DoRothEA, ENCODE-proximal, ReMap
- HNRNPUL1: ENCODE-proximal
- HNRNPUL2: ENCODE-proximal
- HOXB9 (homeobox B9): CollecTRI, DoRothEA, DoRothEA-A, ORegAnno, RegNetwork, TRED; PMID 25136922
- HPS3: ENCODE-proximal
- HSF2BP: DoRothEA, ENCODE-proximal, PAZAR
- HSP90AA1: DoRothEA, ENCODE-proximal, ReMap
- HSPA5: CollecTRI, DoRothEA, DoRothEA-A, ExTRI, HTRI, HTRIdb, NTNU.Curated, SIGNOR, TFactS, TRRUST; PMID 18840615
- HSPG2: DoRothEA, PAZAR; PMID 21310950
- HTR1D: DoRothEA, PAZAR; PMID 21310950
- HTR6: DoRothEA, PAZAR; PMID 21310950
- ICMT: ENCODE-proximal
- IDH2: ENCODE-proximal
- IFT122 (intraflagellar transport 122): ENCODE-proximal
- IFT80: DoRothEA, ENCODE-proximal, JASPAR, PAZAR, RegNetwork, TRED
- IL1B: CollecTRI, CytReg, DoRothEA, PAZAR, RegNetwork, TRED, TRRUST; PMID 17707233
- IL23A: CollecTRI, CytReg, DoRothEA, TRRUST; PMID 17707233
- INSIG1: DoRothEA, ENCODE-proximal, PAZAR
- INTS7: ENCODE-proximal
- IPO7: DoRothEA, ENCODE-proximal, PAZAR
- IRF2BPL: ENCODE-proximal
- IRF3: CollecTRI, DoRothEA, ExTRI, GEREDB, NTNU.Curated, Pavlidis2021, TFactS, TRRUST; PMID 19826915, 21225257, 22464952, 24535579
- ISYNA1 (inositol-3-phosphate synthase 1): CollecTRI, DoRothEA, ExTRI, NTNU.Curated, SIGNOR, TFactS, TRRUST; PMID 15464731, 19584537
- ITGB1: DoRothEA, ENCODE-proximal, PAZAR, ReMap
- ITPR3: ENCODE-proximal
- ITPRID2: DoRothEA, ENCODE-proximal, RegNetwork, TRED
- JADE3: DoRothEA, ENCODE-proximal, PAZAR
- JUND: DoRothEA, ENCODE-proximal, PAZAR, ReMap
- KAZN: DoRothEA, PAZAR; PMID 21310950
- KBTBD2: DoRothEA, ENCODE-proximal, PAZAR, ReMap
- KCNA3: CollecTRI, DoRothEA, HTRI, HTRIdb; PMID 12629508
- KCNK1: ENCODE-proximal
- KDM1A: DoRothEA, PAZAR; PMID 21310950
- KDR: CollecTRI, DoRothEA, PAZAR, TFactS, TRRUST; PMID 20516113
- KIF1B (kinesin family member 1B): DoRothEA, PAZAR; PMID 21310950
- KIF21A: ENCODE-proximal
- KIF23: ARACNe-GTEx, CollecTRI, DoRothEA, DoRothEA-A, ExTRI, HTRI, HTRIdb, NTNU.Curated, Pavlidis2021, TFactS; PMID 19015243
- KIF2C: ARACNe-GTEx, CollecTRI, DoRothEA, ExTRI, NTNU.Curated, TFactS, TRRUST; PMID 18440323, 23610368
- KIR3DL1: CollecTRI, DoRothEA, ExTRI, JASPAR, NTNU.Curated, TFactS, TRRUST; PMID 18358829, 19176033
- KLF11: DoRothEA, ENCODE-proximal, PAZAR
- KLF13: ENCODE-proximal
- KLHL21: ENCODE-proximal
- KLHL27: ENCODE-proximal
- KLHL42: ENCODE-proximal
- KYAT1: DoRothEA, ENCODE-proximal, PAZAR
- LACTB: CollecTRI, DoRothEA, HTRI, HTRIdb; PMID 12629508
- LAMA3: ENCODE-proximal
- LBR: DoRothEA, ENCODE-proximal, RegNetwork, TRED
- LCOR: ENCODE-proximal
- LDAF1: ENCODE-proximal
- LEMD3: ENCODE-proximal
- LHX2: CollecTRI, ENCODE-proximal, ExTRI, NTNU.Curated; PMID 23036195
- LIN54 (lin-54 DREAM MuvB core complex component): DoRothEA, ENCODE-proximal, HOCOMOCO, PAZAR
- LINC01465: DoRothEA, ENCODE-proximal, ReMap
- LINC02875: ENCODE-proximal
- LMBRD2: ENCODE-proximal
- LMNB1: DoRothEA, ENCODE-proximal, PAZAR, ReMap
- LRBA (LPS responsive beige-like anchor protein): CollecTRI, DoRothEA, ExTRI, NTNU.Curated, SIGNOR, TRRUST; PMID 15064745
- LRRC26: ENCODE-proximal
- LRRC57: ENCODE-proximal
- LRRC58: ENCODE-proximal
- LRRC8A: ENCODE-proximal
- LSM14B: ENCODE-proximal
- LSR: ENCODE-distal
- MACO1: DoRothEA, PAZAR; PMID 21310950
- MACROH2A1 (macroH2A.1 histone): ENCODE-proximal
- MAMSTR (MEF2 activating motif and SAP domain containing transcriptional regulator): ENCODE-distal
- MAN1C1: DoRothEA, PAZAR; PMID 21310950
- MAN2A1 (mannosidase alpha class 2A member 1): DoRothEA, ENCODE-proximal, PAZAR, ReMap
- MAP1LC3A: CollecTRI, DoRothEA, TFactS, TRRUST; PMID 18408756
- MAP3K5: CollecTRI, DoRothEA, DoRothEA-A, ENCODE-proximal, HTRI, HTRIdb, PAZAR, Pavlidis2021, TFactS, TRRUST; PMID 16476732, 16512785, 17287612, 19610065
